Lmx1a Encodes a Rostral Set of Mesodiencephalic Dopaminergic Neurons Marked by the Wnt/B-Catenin Signaling Activator R-spondin 2
Lmx1a Encodes a Rostral Set of Mesodiencephalic Dopaminergic Neurons Marked by the Wnt/B-Catenin Signaling Activator R-spondin 2 . Elisa J. Hoekstra, et al. PLoS One. 2013;8(9):e74049. PMC3774790, F8

Pou4f1 (Brn3a) was strongly up-regulated in the Lmx1a−/− expression array, in line with a suggested role of Lmx1a in repressing an alternative, red nucleus, fate during development (dashed line). Lmx1a targets C130021l20Rik and Calb2 require Lmx1a directly or indirectly for correct expression in subsets of the mdDA system. The Nurr1 transcriptional pathway induces differentiating mdDA neurons, and loss of Lmx1a resulted in affected Nurr1 expression, but also in affected expression of Nurr1 transcriptional targets, mainly in rostral-lateral mdDA neurons. Rspo2 is involved in the Wnt1/b-catenin signaling pathways, which is implicated in proliferation and cell-cycle exit. Loss of Lmx1a, resulted in decreased Rspo2 expression and loss of mdDA neuronal markers as Th, Ahd2 and Pitx3. Interestingly, loss of Rspo2 partially phenocopied the defects observed in the Lmx1a-dr/dr mdDA system.

Candidate Homo sapiens genes, from OCR of the figure and alias matching: POU4F1, RSPO2, LMX1A, WNT1, CTNNB1, CALB2, TH, PITX3
Candidate Mus musculus genes, from OCR of the figure and alias matching: Pou4f1, Rspo2, Lmx1a, Wnt1, Ctnnb1, Calb2, Th, Pitx3
